mmu-miR-302c-3p
Mus musculus, miRTarBase

Content: experimentally tested microRNA to target interactions; genes are those of the organism named

Weak evidence from HITS-CLIP, PMID 19536157 (1):
- Desi2 (desumoylating isopeptidase 2)

Weak evidence from HITS-CLIP, PMID 21258322 (4):
Atrn, Srrm4, Syt13, Ubxn4

Weak evidence from HITS-CLIP, PMID 23142080 (4):
Vps26a, Galnt4, Rundc1, Eeig2

Weak evidence from HITS-CLIP, PMID 25083871 (2):
Sycp2 Cdh4
